Pathway figure: Key elements involved in nuclear dynamics
Paper: Dynamic Changes in Plant Nuclear Organization in Response to Environmental and Developmental Signals. Norman R. Groves, et al. Plant Physiol. 2018 Jan;176(1):230-241. PMC5761808, F1
Candidate Homo sapiens genes, from OCR of the figure and alias matching: SUN3, CENPA, SPAG4, SUN1, SUN2, SUN5, TUBGCP3, CXCL6

Caption: Key elements involved in nuclear dynamics. Top box, Nuclear envelope proteins involved in nuclear dynamics. SUN-WIP-WIT complexes have been implicated in nuclear movement in pollen tubes. The SUN-WIP-WIT-Myosin XI-i complex has been shown to be required for nuclear movement and nuclear positioning in root hairs. The SUN-WIP-WIT2-MyosinXI-i complex has also been shown to be required for nuclear shape determination in root hairs, as have the Mid-SUN domain proteins (SUN3/4/5). Mid-SUNs have been shown to interact with the KASH proteins WIPs and TIK. The plant lamin-like proteins CRWN1 and CRWN4 are required for nuclear shape determination and play a role in nuclear organization as well. KAKU4 interacts with CRWN1/4 and is additionally required for nuclear shape determination. The -associated proteins NEAP1–3 physically interact with SUN1/2 and are in some cell types required for nuclear shape determination. The -associated proteins GIP1/2 play a role in nuclear morphology, as well as nuclear organization, in concert with their interactors GCP3, in the cytoplasm, and CENH3, in the nucleoplasm. Middle box, The nucleolus is surrounded by a heterochromatic shell (purple dashes), which includes dense networks of chromatin known as nucleolus-associated chromatin domains (NADs, blue lines). Nucleolus organizer regions (NORs) contain rRNA genes, where NOR4 associates with the nucleolus and is actively expressed (pink shaded box; arrow depicting high transcriptional activity), while NOR2 is not associated with the nucleolus and has little transcriptional activity (gray shaded box; red X depicts low transcriptional activity). Telomeres (orange circles) are generally located within the nucleolus. Bottom box, Several nucleoporins are implicated in plant biotic and abiotic responses. Colors indicate association with a particular pathway, as marked on the right. Nups are drawn at predicted positions within the nuclear pore. Close association between Nups indicates confirmed protein-protein interaction. For details, see text.
